EC 4.2.3.2, ethanolamine-phosphate phospho-lyase (SABIO-RK enzyme)
Other names: ethanolamine-phosphate phosphate-lyase (deaminating; acetaldehyde-forming); O-phosphoethanolamine-phospholyase; amino alcohol O-phosphate phospholyase; O-phosphorylethanol-amine phospho-lyase; ethanolamine-phosphate phospho-lyase (deaminating)
Class: Lyases > Carbon-oxygen lyases > Acting on phosphates

Reactions measured:
- H2O + Ethanolamine phosphate <-> Phosphate + NH3 + Acetaldehyde